Anti-inflammatory mechanisms of MFG-E8 in a LPS-TLR4 signaling pathway
Functional Role of Milk Fat Globule-Epidermal Growth Factor VIII in Macrophage-Mediated Inflammatory Responses and Inflammatory/Autoimmune Diseases. Young-Su Yi. Mediators Inflamm. 2016;2016:5628486. PMC4939324, F3

Anti-inflammatory mechanisms of MFG-E8 in a LPS-TLR4 signaling pathway. (a) Apoptotic cell-dependent anti-inflammatory role of MFG-E8. MFG-E8 mediates the phagocytosis of apoptotic cells, leading to the suppression of proinflammatory cytokine production through the inhibition of NF-κB and MAPK signaling pathways. (b) Apoptotic cell-independent anti-inflammatory role of MFG-E8. MFG-E8 binds with integrin α vβ 3/α vβ 5 and induces STAT3-mediated SOCS3 activation, leading to the inhibition of the NF-κB signaling pathway, thereby suppressing the production of proinflammatory cytokines.

Text mining of the figure suggests these Homo sapiens genes: TLR4, CD14, STAT3, SOCS3
Text mining of the figure suggests these Mus musculus genes: Tlr4, Cd14, Stat3, Socs3
